# Cetirizine (INN)
KEGG drug D07662
Also called: Cetiderm (TN)

## Properties
Formula: C21H25ClN2O3
Exact mass: 388.1554
Mol weight: 388.89

## Efficacy
Antiallergic, H1 receptor antagonist

## Targets
HRH1

## Pathways of the targets
Neuroactive ligand-receptor interaction (hsa04080)
Inflammatory mediator regulation of TRP channels (hsa04750)

## Metabolism
Transporter: ABCB1, SLC22A2

## Interactions
Transporter inhibition: SLC22A2

## Class
Anti-allergic agent
DG01557  Histamine receptor antagonist
DG01482  Histamine receptor H1 antagonist
Transporter substrate
DG01665  ABCB1 substrate
DG02854  SLC22A2 substrate
Transporter inhibitor
DG02863  SLC22A2 inhibitor

## Classification
Anatomical Therapeutic Chemical (ATC) classification > R RESPIRATORY SYSTEM > R06 ANTIHISTAMINES FOR SYSTEMIC USE > R06A ANTIHISTAMINES FOR SYSTEMIC USE > R06AE Piperazine derivatives > R06AE07 Cetirizine
Anatomical Therapeutic Chemical (ATC) classification > S SENSORY ORGANS > S01 OPHTHALMOLOGICALS > S01G DECONGESTANTS AND ANTIALLERGICS > S01GX Other antiallergics > S01GX12 Cetirizine
Risk category of Japanese OTC drugs > Second-class OTC drugs > Inorganic and organic chemicals > Cetirizine
Drug groups > Anti-allergic agent > DG01557  Histamine receptor antagonist > DG01482  Histamine receptor H1 antagonist > DG01107  Cetirizine
Drug groups > Transporter substrate > DG01665  ABCB1 substrate > DG01107  Cetirizine
Drug groups > Transporter substrate > DG02854  SLC22A2 substrate > DG01107  Cetirizine
Drug groups > Transporter inhibitor > DG02863  SLC22A2 inhibitor > DG01107  Cetirizine
Target-based classification of drugs > G Protein-coupled receptors > Rhodopsin family > Histamine > HRH1
Drug metabolizing enzymes and transporters [br08309.html] > Drug transporters

## Comment
Same as: C07778
ATC code: R06AE07 S01GX12
Chemical structure group: DG01107
Product (DG01107): D00664<JP/US>

## Cross-references
CAS: 83881-51-0
PubChem: 51091966
ChEBI: 3561
LigandBox: D07662
NIKKAJI: J23.322F
